YNCG0039W (SGD:S000006581)
GO-CAM causal activity model. Organism: Saccharomyces cerevisiae S288C.

Annotated activities:
- YNCG0039W acts in translational elongation [curator inference: PMID 9023104]
- YNCG0039W acts in regulation of translation in response to stress [direct assay: PMID 27609601]
- YNCG0039W has ribosome binding [direct assay: PMID 27609601]
- YNCG0039W has translation repressor activity [direct assay: PMID 27609601]
- YNCG0039W has triplet codon-amino acid adaptor activity [match to sequence model: PMID 9023104]
Other statements:
- YNCG0039W (located in cytosol) [curator inference: PMID 9023104]